Organism: Homo sapiens

Regulation collected from pathway and interaction resources:
AR (Androgen receptor) activates (majority of sources) or inhibits [this gene product] [TransmiR; PMID 18056640, 23503464, 25728837]
APEX1 (DNA repair nuclease/redox regulator APEX1) induces transcription of [this gene product] [TransmiR; PMID 25728837]
HOXA10 (Homeobox protein Hox-A10) induces transcription of [this gene product] [TransmiR; PMID 24736844]
MITF (Microphthalmia-associated transcription factor) regulates transcription of [this gene product] [TransmiR; PMID 19056895]
NFE2L2 (Nuclear factor erythroid 2-related factor 2) induces transcription of [this gene product] [TransmiR; PMID 24176857]
NSUN2 (RNA cytosine C(5)-methyltransferase NSUN2) represses transcription of [this gene product] [TransmiR; PMID 25047833]
OGG1 (N-glycosylase/DNA lyase) induces transcription of [this gene product] [TransmiR; PMID 25728837]
STAT3 (Signal transducer and activator of transcription 3) induces transcription of [this gene product] [TransmiR; PMID 24341525]

Target: hsa-miR-125b-2*
Identifier: MIMAT0004603